γ-resorcylate degradation II

6 reactions in ModelSEED biochemistry, ordered through shared intermediates.

1. unnamed reaction (rxn46560): H+ + 2,6-dihydroxybenzoate => CO2 + Resorcin. EC 4.1.1.103
2. R307-RXN.c (rxn20708): NADH + O2 + H+ + Resorcin => H2O + NAD + Hydroxyquinol. EC 1.14.13.-, 1.14.13.220
3. Benzene-1,2,4-triol:oxygen 1,2-oxidoreductase (decyclizing) (rxn02745): O2 + Hydroxyquinol => 2 H+ + Maleylacetate. EC 1.13.11.37
4. 3-oxoadipate:NAD+ oxidoreductase (rxn02141): NADH + H+ + Maleylacetate => NAD + 3-Oxoadipate. EC 1.3.1.32; dG'0 -15.5 +/- 0.4 kcal/mol (eQuilibrator)
5. maleylacetate reductase (rxn20159): 3-Oxoadipate + NAD-P-OR-NOP <=> H+ + Maleylacetate + NADH-P-OR-NOP. EC 1.3.1.32
6. 3-oxoadipate:NADP+ oxidoreductase (rxn02142): NADPH + H+ + Maleylacetate => NADP + 3-Oxoadipate. EC 1.3.1.32; dG'0 -15.5 +/- 0.4 kcal/mol (eQuilibrator)

Classes: γ-Resorcylate Degradation; Aromatic Compound Degradation; Degradation/Utilization/Assimilation

Contained in: γ-resorcylate degradation I